Particulate GC-A signaling pathway and renal actions overview
Particulate Guanylyl Cyclase A/cGMP Signaling Pathway in the Kidney: Physiologic and Therapeutic Indications. Yang Chen, et al. Int J Mol Sci. 2018 Apr;19(4):1006. PMC5979439, F1

Particulate GC-A signaling pathway and renal actions overview. ANP/BNP/URO/CRRL269 activate pGC-A receptor, generating second messenger cGMP, which binds to protein kinase G (PKG), cGMP-gated ion channels, and phosphodiesterases (PDEs). Cyclic GMP induces pluripotent biological actions, including diuresis, natriuresis, anti-inflammation, anti-fibrosis, anti-apoptosis, and GFR increase.

Automatic matches of the figure's words to Homo sapiens gene names (unchecked): CA2, RAPGEF5, IL6, GCA, PRKG1, TGFB3, COL1A2, COL1A1, MFAP1, NPPA, TGFB1, TGFB2, CASP3, CAMP
